MNXR145736: 3 carboxy cis cis muconate cycloisomerase

Reaction: 3-carboxy-cis,cis-muconate = 4-Carboxymuconolactone
Not balanced or not checked.
Compounds:
- 3-carboxy-cis,cis-muconate (MNXM1134; chebi:57496), C7H3O6, charge -3, SMILES O=C([O-])/C=C\C(=C/C(=O)[O-])C(=O)[O-]
- 4-Carboxymuconolactone (MNXM726915; biggM:4cml)
EC numbers: 5.5.1.2 (3-carboxy-cis,cis-muconate cycloisomerase)

The same reaction in each source database:
- BiGG MUCCY_kt (3 carboxy cis cis muconate cycloisomerase): 4-Carboxymuconolactone = H+ + Cis,cis-Butadiene-1,2,4-tricarboxylate
